Reaction: LL-2,6-Diaminoheptanedioate <-> meso-2,6-Diaminoheptanedioate (SABIO-RK)
Pathways: Biosynthesis of amino acids; Biosynthesis of secondary metabolites; D-Amino acid metabolism; Lysine biosynthesis; Lysine degradation; Metabolic pathways; Microbial metabolism in diverse environments
KEGG Reaction: R02735

Escherichia coli: diaminopimelate epimerase (EC 5.1.1.7), dapF (P0A6K1). Source: A new robust kinetic assay for DAP epimerase activity (PMID 23838343).
  LL-2,6-Diaminoheptanedioate => meso-2,6-Diaminoheptanedioate; rate law Michaelis-Menten; recombinant; 30 °C; Km(LL-2,6-Diaminoheptanedioate) 0.000124 ± 2e-05 M, concentration(LL-2,6-Diaminoheptanedioate) 2.5e-05 to 0.001 M, concentration(unknown compound) 3.22e-08 M, kcat 104 ± 4 s^-1
  LL-2,6-Diaminoheptanedioate => meso-2,6-Diaminoheptanedioate; rate law Michaelis-Menten; recombinant; 30 °C; concentration(unknown compound) 3.22e-08 M, concentration(LL-2,6-Diaminoheptanedioate) 2.5e-05 to 0.001 M, Km(LL-2,6-Diaminoheptanedioate) 0.000129 ± 2e-05 M, kcat 120 ± 4 s^-1
Escherichia coli: diaminopimelate epimerase (EC 5.1.1.7), dapF (P0A6K1). Source: Purification and properties of diaminopimelic acid epimerase from Escherichia coli (PMID 6378903).
  LL-2,6-Diaminoheptanedioate => meso-2,6-Diaminoheptanedioate; 25 °C; Km(LL-2,6-Diaminoheptanedioate) 0.00016 M, kcat 84 s^-1
  meso-2,6-Diaminoheptanedioate => LL-2,6-Diaminoheptanedioate; 25 °C; Keq 2, Km(meso-2,6-Diaminoheptanedioate) 0.00036 M, kcat 67 s^-1
Mycobacterium tuberculosis: diaminopimelate epimerase (EC 5.1.1.7), dapF (P9WP19). Source: Characterization of Mycobacterium tuberculosis diaminopimelic acid epimerase: paired cysteine residues are crucial for racemization (PMID 18269631).
  meso-2,6-Diaminoheptanedioate => LL-2,6-Diaminoheptanedioate; rate law Michaelis-Menten; recombinant; 30 °C; kcat 0.1465 s^-1, concentration(unknown compound) 0.00125 mg/ml, Km(meso-2,6-Diaminoheptanedioate) 0.0001659 M, kcat/Km(meso-2,6-Diaminoheptanedioate) 882.7 M^-1 s^-1
  meso-2,6-Diaminoheptanedioate => LL-2,6-Diaminoheptanedioate
Thermotoga maritima: diaminopimelate epimerase (EC 5.1.1.7), dapF (Q9X1L0). Source: Elucidation of the d-lysine biosynthetic pathway in the hyperthermophile Thermotoga maritima (PMID 30548096).
  LL-2,6-Diaminoheptanedioate => meso-2,6-Diaminoheptanedioate; rate law Michaelis-Menten; recombinant; 90 °C; kcat/Km(LL-2,6-Diaminoheptanedioate) 6.87e+05 ± 2e+04 M^-1 s^-1, Vmax 0.00187 ± 4e-05 mol s^-1 g^-1, concentration(LL-2,6-Diaminoheptanedioate) 5e-05 to 0.0003 M, Keq 2.22, kcat 56.2 ± 1.3 s^-1, Km(LL-2,6-Diaminoheptanedioate) 8.2e-05 ± 2e-06 M, concentration(unknown compound) 0.00067 mg/ml
  meso-2,6-Diaminoheptanedioate => LL-2,6-Diaminoheptanedioate; rate law Michaelis-Menten; recombinant; 90 °C; Km(meso-2,6-Diaminoheptanedioate) 0.000258 ± 3.7e-05 M, Vmax 0.00263 ± 0.00019 mol s^-1 g^-1, concentration(meso-2,6-Diaminoheptanedioate) 0.0001 to 0.001 M, kcat 79.1 ± 5.8 s^-1, concentration(unknown compound) 0.00067 mg/ml, kcat/Km(meso-2,6-Diaminoheptanedioate) 3.09e+05 ± 2.4e+04 M^-1 s^-1